4-(5-benzo(1,3)dioxol-5-yl-4-pyridin-2-yl-1H-imidazol-2-yl)benzamide (part 117 of 119)
Homo sapiens, Comparative Toxicogenomics Database, MeSH C459179

- [NOG protein co-treated with Vorinostat co-treated with dorsomorphin co-treated with 4-(5-benzo(1,3)dioxol-5-yl-4-pyridin-2-yl-1H-imidazol-2-yl)benzamide] results in increased expression of NQO1 mRNA (PMID 27188386)
- [NOG protein co-treated with Vorinostat co-treated with dorsomorphin co-treated with 4-(5-benzo(1,3)dioxol-5-yl-4-pyridin-2-yl-1H-imidazol-2-yl)benzamide] results in increased expression of NRG2 mRNA (PMID 27188386)
- [NOG protein co-treated with Vorinostat co-treated with dorsomorphin co-treated with 4-(5-benzo(1,3)dioxol-5-yl-4-pyridin-2-yl-1H-imidazol-2-yl)benzamide] results in increased expression of NRN1 mRNA (PMID 27188386)
- [NOG protein co-treated with Vorinostat co-treated with dorsomorphin co-treated with 4-(5-benzo(1,3)dioxol-5-yl-4-pyridin-2-yl-1H-imidazol-2-yl)benzamide] results in increased expression of NRP2 mRNA (PMID 27188386)
- [NOG protein co-treated with Vorinostat co-treated with dorsomorphin co-treated with 4-(5-benzo(1,3)dioxol-5-yl-4-pyridin-2-yl-1H-imidazol-2-yl)benzamide] results in increased expression of NTM mRNA (PMID 27188386)
- [NOG protein co-treated with Vorinostat co-treated with dorsomorphin co-treated with 4-(5-benzo(1,3)dioxol-5-yl-4-pyridin-2-yl-1H-imidazol-2-yl)benzamide] results in increased expression of NUDT4 mRNA (PMID 27188386)
- [NOG protein co-treated with Vorinostat co-treated with dorsomorphin co-treated with 4-(5-benzo(1,3)dioxol-5-yl-4-pyridin-2-yl-1H-imidazol-2-yl)benzamide] results in increased expression of OLFM1 mRNA (PMID 27188386)
- [NOG protein co-treated with Vorinostat co-treated with dorsomorphin co-treated with 4-(5-benzo(1,3)dioxol-5-yl-4-pyridin-2-yl-1H-imidazol-2-yl)benzamide] results in increased expression of OLFML3 mRNA (PMID 27188386)
- [NOG protein co-treated with Vorinostat co-treated with dorsomorphin co-treated with 4-(5-benzo(1,3)dioxol-5-yl-4-pyridin-2-yl-1H-imidazol-2-yl)benzamide] results in increased expression of ONECUT2 mRNA (PMID 27188386)
- [NOG protein co-treated with Vorinostat co-treated with dorsomorphin co-treated with 4-(5-benzo(1,3)dioxol-5-yl-4-pyridin-2-yl-1H-imidazol-2-yl)benzamide] results in increased expression of OPCML mRNA (PMID 27188386)
- [NOG protein co-treated with Vorinostat co-treated with dorsomorphin co-treated with 4-(5-benzo(1,3)dioxol-5-yl-4-pyridin-2-yl-1H-imidazol-2-yl)benzamide] results in increased expression of OSBPL10 mRNA (PMID 27188386)
- [NOG protein co-treated with Vorinostat co-treated with dorsomorphin co-treated with 4-(5-benzo(1,3)dioxol-5-yl-4-pyridin-2-yl-1H-imidazol-2-yl)benzamide] results in increased expression of PAX3 mRNA (PMID 27188386)
- [NOG protein co-treated with Vorinostat co-treated with dorsomorphin co-treated with 4-(5-benzo(1,3)dioxol-5-yl-4-pyridin-2-yl-1H-imidazol-2-yl)benzamide] results in increased expression of PAX7 mRNA (PMID 27188386)
- [NOG protein co-treated with Vorinostat co-treated with dorsomorphin co-treated with 4-(5-benzo(1,3)dioxol-5-yl-4-pyridin-2-yl-1H-imidazol-2-yl)benzamide] results in increased expression of PCDH10 mRNA (PMID 27188386)
- [NOG protein co-treated with Vorinostat co-treated with dorsomorphin co-treated with 4-(5-benzo(1,3)dioxol-5-yl-4-pyridin-2-yl-1H-imidazol-2-yl)benzamide] results in increased expression of PCOLCE2 mRNA (PMID 27188386)
- [NOG protein co-treated with Vorinostat co-treated with dorsomorphin co-treated with 4-(5-benzo(1,3)dioxol-5-yl-4-pyridin-2-yl-1H-imidazol-2-yl)benzamide] results in increased expression of PCYT1B mRNA (PMID 27188386)
- [NOG protein co-treated with Vorinostat co-treated with dorsomorphin co-treated with 4-(5-benzo(1,3)dioxol-5-yl-4-pyridin-2-yl-1H-imidazol-2-yl)benzamide] results in increased expression of PDE1C mRNA (PMID 27188386)
- [NOG protein co-treated with Vorinostat co-treated with dorsomorphin co-treated with 4-(5-benzo(1,3)dioxol-5-yl-4-pyridin-2-yl-1H-imidazol-2-yl)benzamide] results in increased expression of PDE2A mRNA (PMID 27188386)
- [NOG protein co-treated with Vorinostat co-treated with dorsomorphin co-treated with 4-(5-benzo(1,3)dioxol-5-yl-4-pyridin-2-yl-1H-imidazol-2-yl)benzamide] results in increased expression of PDE3A mRNA (PMID 27188386)
- [NOG protein co-treated with Vorinostat co-treated with dorsomorphin co-treated with 4-(5-benzo(1,3)dioxol-5-yl-4-pyridin-2-yl-1H-imidazol-2-yl)benzamide] results in increased expression of PDE4DIP mRNA (PMID 27188386)
- [NOG protein co-treated with Vorinostat co-treated with dorsomorphin co-treated with 4-(5-benzo(1,3)dioxol-5-yl-4-pyridin-2-yl-1H-imidazol-2-yl)benzamide] results in increased expression of PDGFRA mRNA (PMID 27188386)
- [NOG protein co-treated with Vorinostat co-treated with dorsomorphin co-treated with 4-(5-benzo(1,3)dioxol-5-yl-4-pyridin-2-yl-1H-imidazol-2-yl)benzamide] results in increased expression of PDLIM4 mRNA (PMID 27188386)
- [NOG protein co-treated with Vorinostat co-treated with dorsomorphin co-treated with 4-(5-benzo(1,3)dioxol-5-yl-4-pyridin-2-yl-1H-imidazol-2-yl)benzamide] results in increased expression of PDYN mRNA (PMID 27188386)
- [NOG protein co-treated with Vorinostat co-treated with dorsomorphin co-treated with 4-(5-benzo(1,3)dioxol-5-yl-4-pyridin-2-yl-1H-imidazol-2-yl)benzamide] results in increased expression of PFKP mRNA (PMID 27188386)
- [NOG protein co-treated with Vorinostat co-treated with dorsomorphin co-treated with 4-(5-benzo(1,3)dioxol-5-yl-4-pyridin-2-yl-1H-imidazol-2-yl)benzamide] results in increased expression of PHLDA1 mRNA (PMID 27188386)
- [NOG protein co-treated with Vorinostat co-treated with dorsomorphin co-treated with 4-(5-benzo(1,3)dioxol-5-yl-4-pyridin-2-yl-1H-imidazol-2-yl)benzamide] results in increased expression of PHLDA2 mRNA (PMID 27188386)
- [NOG protein co-treated with Vorinostat co-treated with dorsomorphin co-treated with 4-(5-benzo(1,3)dioxol-5-yl-4-pyridin-2-yl-1H-imidazol-2-yl)benzamide] results in increased expression of PITX2 mRNA (PMID 27188386)
- [NOG protein co-treated with Vorinostat co-treated with dorsomorphin co-treated with 4-(5-benzo(1,3)dioxol-5-yl-4-pyridin-2-yl-1H-imidazol-2-yl)benzamide] results in increased expression of PKDCC mRNA (PMID 27188386)
- [NOG protein co-treated with Vorinostat co-treated with dorsomorphin co-treated with 4-(5-benzo(1,3)dioxol-5-yl-4-pyridin-2-yl-1H-imidazol-2-yl)benzamide] results in increased expression of PKM mRNA (PMID 27188386)
- [NOG protein co-treated with Vorinostat co-treated with dorsomorphin co-treated with 4-(5-benzo(1,3)dioxol-5-yl-4-pyridin-2-yl-1H-imidazol-2-yl)benzamide] results in increased expression of PLA2G2A mRNA (PMID 27188386)
- [NOG protein co-treated with Vorinostat co-treated with dorsomorphin co-treated with 4-(5-benzo(1,3)dioxol-5-yl-4-pyridin-2-yl-1H-imidazol-2-yl)benzamide] results in increased expression of PLA2G4A mRNA (PMID 27188386)
- [NOG protein co-treated with Vorinostat co-treated with dorsomorphin co-treated with 4-(5-benzo(1,3)dioxol-5-yl-4-pyridin-2-yl-1H-imidazol-2-yl)benzamide] results in increased expression of PLAAT1 mRNA (PMID 27188386)
- [NOG protein co-treated with Vorinostat co-treated with dorsomorphin co-treated with 4-(5-benzo(1,3)dioxol-5-yl-4-pyridin-2-yl-1H-imidazol-2-yl)benzamide] results in increased expression of PLAT mRNA (PMID 27188386)
- [NOG protein co-treated with Vorinostat co-treated with dorsomorphin co-treated with 4-(5-benzo(1,3)dioxol-5-yl-4-pyridin-2-yl-1H-imidazol-2-yl)benzamide] results in increased expression of PLAU mRNA (PMID 27188386)
- [NOG protein co-treated with Vorinostat co-treated with dorsomorphin co-treated with 4-(5-benzo(1,3)dioxol-5-yl-4-pyridin-2-yl-1H-imidazol-2-yl)benzamide] results in increased expression of PLCXD3 mRNA (PMID 27188386)
- [NOG protein co-treated with Vorinostat co-treated with dorsomorphin co-treated with 4-(5-benzo(1,3)dioxol-5-yl-4-pyridin-2-yl-1H-imidazol-2-yl)benzamide] results in increased expression of PLOD2 mRNA (PMID 27188386)
- [NOG protein co-treated with Vorinostat co-treated with dorsomorphin co-treated with 4-(5-benzo(1,3)dioxol-5-yl-4-pyridin-2-yl-1H-imidazol-2-yl)benzamide] results in increased expression of POLR3G mRNA (PMID 27188386)
- [NOG protein co-treated with Vorinostat co-treated with dorsomorphin co-treated with 4-(5-benzo(1,3)dioxol-5-yl-4-pyridin-2-yl-1H-imidazol-2-yl)benzamide] results in increased expression of PPP1R3B mRNA (PMID 27188386)
- [NOG protein co-treated with Vorinostat co-treated with dorsomorphin co-treated with 4-(5-benzo(1,3)dioxol-5-yl-4-pyridin-2-yl-1H-imidazol-2-yl)benzamide] results in increased expression of PREX1 mRNA (PMID 27188386)
- [NOG protein co-treated with Vorinostat co-treated with dorsomorphin co-treated with 4-(5-benzo(1,3)dioxol-5-yl-4-pyridin-2-yl-1H-imidazol-2-yl)benzamide] results in increased expression of PRKCA mRNA (PMID 27188386)
- [NOG protein co-treated with Vorinostat co-treated with dorsomorphin co-treated with 4-(5-benzo(1,3)dioxol-5-yl-4-pyridin-2-yl-1H-imidazol-2-yl)benzamide] results in increased expression of PRKCB mRNA (PMID 27188386)
- [NOG protein co-treated with Vorinostat co-treated with dorsomorphin co-treated with 4-(5-benzo(1,3)dioxol-5-yl-4-pyridin-2-yl-1H-imidazol-2-yl)benzamide] results in increased expression of PRKCH mRNA (PMID 27188386)
- [NOG protein co-treated with Vorinostat co-treated with dorsomorphin co-treated with 4-(5-benzo(1,3)dioxol-5-yl-4-pyridin-2-yl-1H-imidazol-2-yl)benzamide] results in increased expression of PROCR mRNA (PMID 27188386)
- [NOG protein co-treated with Vorinostat co-treated with dorsomorphin co-treated with 4-(5-benzo(1,3)dioxol-5-yl-4-pyridin-2-yl-1H-imidazol-2-yl)benzamide] results in increased expression of PROX1 mRNA (PMID 27188386)
- [NOG protein co-treated with Vorinostat co-treated with dorsomorphin co-treated with 4-(5-benzo(1,3)dioxol-5-yl-4-pyridin-2-yl-1H-imidazol-2-yl)benzamide] results in increased expression of PRRG1 mRNA (PMID 27188386)
- [NOG protein co-treated with Vorinostat co-treated with dorsomorphin co-treated with 4-(5-benzo(1,3)dioxol-5-yl-4-pyridin-2-yl-1H-imidazol-2-yl)benzamide] results in increased expression of PSMB10 mRNA (PMID 27188386)
- [NOG protein co-treated with Vorinostat co-treated with dorsomorphin co-treated with 4-(5-benzo(1,3)dioxol-5-yl-4-pyridin-2-yl-1H-imidazol-2-yl)benzamide] results in increased expression of PWRN1 mRNA (PMID 27188386)
- [NOG protein co-treated with Vorinostat co-treated with dorsomorphin co-treated with 4-(5-benzo(1,3)dioxol-5-yl-4-pyridin-2-yl-1H-imidazol-2-yl)benzamide] results in increased expression of PYGL mRNA (PMID 27188386)
- [NOG protein co-treated with Vorinostat co-treated with dorsomorphin co-treated with 4-(5-benzo(1,3)dioxol-5-yl-4-pyridin-2-yl-1H-imidazol-2-yl)benzamide] results in increased expression of RAB20 mRNA (PMID 27188386)
- [NOG protein co-treated with Vorinostat co-treated with dorsomorphin co-treated with 4-(5-benzo(1,3)dioxol-5-yl-4-pyridin-2-yl-1H-imidazol-2-yl)benzamide] results in increased expression of RAB31 mRNA (PMID 27188386)
- [NOG protein co-treated with Vorinostat co-treated with dorsomorphin co-treated with 4-(5-benzo(1,3)dioxol-5-yl-4-pyridin-2-yl-1H-imidazol-2-yl)benzamide] results in increased expression of RAB3C mRNA (PMID 27188386)
- [NOG protein co-treated with Vorinostat co-treated with dorsomorphin co-treated with 4-(5-benzo(1,3)dioxol-5-yl-4-pyridin-2-yl-1H-imidazol-2-yl)benzamide] results in increased expression of RAB7B mRNA (PMID 27188386)
- [NOG protein co-treated with Vorinostat co-treated with dorsomorphin co-treated with 4-(5-benzo(1,3)dioxol-5-yl-4-pyridin-2-yl-1H-imidazol-2-yl)benzamide] results in increased expression of RASL11B mRNA (PMID 27188386)
- [NOG protein co-treated with Vorinostat co-treated with dorsomorphin co-treated with 4-(5-benzo(1,3)dioxol-5-yl-4-pyridin-2-yl-1H-imidazol-2-yl)benzamide] results in increased expression of RASL12 mRNA (PMID 27188386)
- [NOG protein co-treated with Vorinostat co-treated with dorsomorphin co-treated with 4-(5-benzo(1,3)dioxol-5-yl-4-pyridin-2-yl-1H-imidazol-2-yl)benzamide] results in increased expression of RBM43 mRNA (PMID 27188386)
- [NOG protein co-treated with Vorinostat co-treated with dorsomorphin co-treated with 4-(5-benzo(1,3)dioxol-5-yl-4-pyridin-2-yl-1H-imidazol-2-yl)benzamide] results in increased expression of RBMS3 mRNA (PMID 27188386)
- [NOG protein co-treated with Vorinostat co-treated with dorsomorphin co-treated with 4-(5-benzo(1,3)dioxol-5-yl-4-pyridin-2-yl-1H-imidazol-2-yl)benzamide] results in increased expression of RBP1 mRNA (PMID 27188386)
- [NOG protein co-treated with Vorinostat co-treated with dorsomorphin co-treated with 4-(5-benzo(1,3)dioxol-5-yl-4-pyridin-2-yl-1H-imidazol-2-yl)benzamide] results in increased expression of RCAN1 mRNA (PMID 27188386)
- [NOG protein co-treated with Vorinostat co-treated with dorsomorphin co-treated with 4-(5-benzo(1,3)dioxol-5-yl-4-pyridin-2-yl-1H-imidazol-2-yl)benzamide] results in increased expression of REG1B mRNA (PMID 27188386)
- [NOG protein co-treated with Vorinostat co-treated with dorsomorphin co-treated with 4-(5-benzo(1,3)dioxol-5-yl-4-pyridin-2-yl-1H-imidazol-2-yl)benzamide] results in increased expression of RELN mRNA (PMID 27188386)
- [NOG protein co-treated with Vorinostat co-treated with dorsomorphin co-treated with 4-(5-benzo(1,3)dioxol-5-yl-4-pyridin-2-yl-1H-imidazol-2-yl)benzamide] results in increased expression of RFTN2 mRNA (PMID 27188386)
- [NOG protein co-treated with Vorinostat co-treated with dorsomorphin co-treated with 4-(5-benzo(1,3)dioxol-5-yl-4-pyridin-2-yl-1H-imidazol-2-yl)benzamide] results in increased expression of RGS4 mRNA (PMID 27188386)
- [NOG protein co-treated with Vorinostat co-treated with dorsomorphin co-treated with 4-(5-benzo(1,3)dioxol-5-yl-4-pyridin-2-yl-1H-imidazol-2-yl)benzamide] results in increased expression of RGS5 mRNA (PMID 27188386)
- [NOG protein co-treated with Vorinostat co-treated with dorsomorphin co-treated with 4-(5-benzo(1,3)dioxol-5-yl-4-pyridin-2-yl-1H-imidazol-2-yl)benzamide] results in increased expression of RHOB mRNA (PMID 27188386)
- [NOG protein co-treated with Vorinostat co-treated with dorsomorphin co-treated with 4-(5-benzo(1,3)dioxol-5-yl-4-pyridin-2-yl-1H-imidazol-2-yl)benzamide] results in increased expression of RHOBTB3 mRNA (PMID 27188386)
- [NOG protein co-treated with Vorinostat co-treated with dorsomorphin co-treated with 4-(5-benzo(1,3)dioxol-5-yl-4-pyridin-2-yl-1H-imidazol-2-yl)benzamide] results in increased expression of RIMS1 mRNA (PMID 27188386)
- [NOG protein co-treated with Vorinostat co-treated with dorsomorphin co-treated with 4-(5-benzo(1,3)dioxol-5-yl-4-pyridin-2-yl-1H-imidazol-2-yl)benzamide] results in increased expression of RND3 mRNA (PMID 27188386)
- [NOG protein co-treated with Vorinostat co-treated with dorsomorphin co-treated with 4-(5-benzo(1,3)dioxol-5-yl-4-pyridin-2-yl-1H-imidazol-2-yl)benzamide] results in increased expression of RREB1 mRNA (PMID 27188386)
- [NOG protein co-treated with Vorinostat co-treated with dorsomorphin co-treated with 4-(5-benzo(1,3)dioxol-5-yl-4-pyridin-2-yl-1H-imidazol-2-yl)benzamide] results in increased expression of RUNX1T1 mRNA (PMID 27188386)
- [NOG protein co-treated with Vorinostat co-treated with dorsomorphin co-treated with 4-(5-benzo(1,3)dioxol-5-yl-4-pyridin-2-yl-1H-imidazol-2-yl)benzamide] results in increased expression of S100A10 mRNA (PMID 27188386)
- [NOG protein co-treated with Vorinostat co-treated with dorsomorphin co-treated with 4-(5-benzo(1,3)dioxol-5-yl-4-pyridin-2-yl-1H-imidazol-2-yl)benzamide] results in increased expression of S100A11 mRNA (PMID 27188386)
- [NOG protein co-treated with Vorinostat co-treated with dorsomorphin co-treated with 4-(5-benzo(1,3)dioxol-5-yl-4-pyridin-2-yl-1H-imidazol-2-yl)benzamide] results in increased expression of S100A6 mRNA (PMID 27188386)
- [NOG protein co-treated with Vorinostat co-treated with dorsomorphin co-treated with 4-(5-benzo(1,3)dioxol-5-yl-4-pyridin-2-yl-1H-imidazol-2-yl)benzamide] results in increased expression of S100B mRNA (PMID 27188386)
- [NOG protein co-treated with Vorinostat co-treated with dorsomorphin co-treated with 4-(5-benzo(1,3)dioxol-5-yl-4-pyridin-2-yl-1H-imidazol-2-yl)benzamide] results in increased expression of SAMD11 mRNA (PMID 27188386)
- [NOG protein co-treated with Vorinostat co-treated with dorsomorphin co-treated with 4-(5-benzo(1,3)dioxol-5-yl-4-pyridin-2-yl-1H-imidazol-2-yl)benzamide] results in increased expression of SAMD5 mRNA (PMID 27188386)
- [NOG protein co-treated with Vorinostat co-treated with dorsomorphin co-treated with 4-(5-benzo(1,3)dioxol-5-yl-4-pyridin-2-yl-1H-imidazol-2-yl)benzamide] results in increased expression of SAT1 mRNA (PMID 27188386)
- [NOG protein co-treated with Vorinostat co-treated with dorsomorphin co-treated with 4-(5-benzo(1,3)dioxol-5-yl-4-pyridin-2-yl-1H-imidazol-2-yl)benzamide] results in increased expression of SCG3 mRNA (PMID 27188386)
- [NOG protein co-treated with Vorinostat co-treated with dorsomorphin co-treated with 4-(5-benzo(1,3)dioxol-5-yl-4-pyridin-2-yl-1H-imidazol-2-yl)benzamide] results in increased expression of SCGN mRNA (PMID 27188386)
- [NOG protein co-treated with Vorinostat co-treated with dorsomorphin co-treated with 4-(5-benzo(1,3)dioxol-5-yl-4-pyridin-2-yl-1H-imidazol-2-yl)benzamide] results in increased expression of SCN3A mRNA (PMID 27188386)
- [NOG protein co-treated with Vorinostat co-treated with dorsomorphin co-treated with 4-(5-benzo(1,3)dioxol-5-yl-4-pyridin-2-yl-1H-imidazol-2-yl)benzamide] results in increased expression of SCN4B mRNA (PMID 27188386)
- [NOG protein co-treated with Vorinostat co-treated with dorsomorphin co-treated with 4-(5-benzo(1,3)dioxol-5-yl-4-pyridin-2-yl-1H-imidazol-2-yl)benzamide] results in increased expression of SCRG1 mRNA (PMID 27188386)
- [NOG protein co-treated with Vorinostat co-treated with dorsomorphin co-treated with 4-(5-benzo(1,3)dioxol-5-yl-4-pyridin-2-yl-1H-imidazol-2-yl)benzamide] results in increased expression of SEC16B mRNA (PMID 27188386)
- [NOG protein co-treated with Vorinostat co-treated with dorsomorphin co-treated with 4-(5-benzo(1,3)dioxol-5-yl-4-pyridin-2-yl-1H-imidazol-2-yl)benzamide] results in increased expression of SEMA3C mRNA (PMID 27188386)
- [NOG protein co-treated with Vorinostat co-treated with dorsomorphin co-treated with 4-(5-benzo(1,3)dioxol-5-yl-4-pyridin-2-yl-1H-imidazol-2-yl)benzamide] results in increased expression of SEMA3E mRNA (PMID 27188386)
- [NOG protein co-treated with Vorinostat co-treated with dorsomorphin co-treated with 4-(5-benzo(1,3)dioxol-5-yl-4-pyridin-2-yl-1H-imidazol-2-yl)benzamide] results in increased expression of SEMA5A mRNA (PMID 27188386)
- [NOG protein co-treated with Vorinostat co-treated with dorsomorphin co-treated with 4-(5-benzo(1,3)dioxol-5-yl-4-pyridin-2-yl-1H-imidazol-2-yl)benzamide] results in increased expression of SERPINB9 mRNA (PMID 27188386)
- [NOG protein co-treated with Vorinostat co-treated with dorsomorphin co-treated with 4-(5-benzo(1,3)dioxol-5-yl-4-pyridin-2-yl-1H-imidazol-2-yl)benzamide] results in increased expression of SETDB2 mRNA (PMID 27188386)
- [NOG protein co-treated with Vorinostat co-treated with dorsomorphin co-treated with 4-(5-benzo(1,3)dioxol-5-yl-4-pyridin-2-yl-1H-imidazol-2-yl)benzamide] results in increased expression of SEZ6 mRNA (PMID 27188386)
- [NOG protein co-treated with Vorinostat co-treated with dorsomorphin co-treated with 4-(5-benzo(1,3)dioxol-5-yl-4-pyridin-2-yl-1H-imidazol-2-yl)benzamide] results in increased expression of SFMBT2 mRNA (PMID 27188386)
- [NOG protein co-treated with Vorinostat co-treated with dorsomorphin co-treated with 4-(5-benzo(1,3)dioxol-5-yl-4-pyridin-2-yl-1H-imidazol-2-yl)benzamide] results in increased expression of SFN mRNA (PMID 27188386)
- [NOG protein co-treated with Vorinostat co-treated with dorsomorphin co-treated with 4-(5-benzo(1,3)dioxol-5-yl-4-pyridin-2-yl-1H-imidazol-2-yl)benzamide] results in increased expression of SGK3 mRNA (PMID 27188386)
- [NOG protein co-treated with Vorinostat co-treated with dorsomorphin co-treated with 4-(5-benzo(1,3)dioxol-5-yl-4-pyridin-2-yl-1H-imidazol-2-yl)benzamide] results in increased expression of SHC1 mRNA (PMID 27188386)
- [NOG protein co-treated with Vorinostat co-treated with dorsomorphin co-treated with 4-(5-benzo(1,3)dioxol-5-yl-4-pyridin-2-yl-1H-imidazol-2-yl)benzamide] results in increased expression of SHOX2 mRNA (PMID 27188386)
- [NOG protein co-treated with Vorinostat co-treated with dorsomorphin co-treated with 4-(5-benzo(1,3)dioxol-5-yl-4-pyridin-2-yl-1H-imidazol-2-yl)benzamide] results in increased expression of SLC16A4 mRNA (PMID 27188386)
- [NOG protein co-treated with Vorinostat co-treated with dorsomorphin co-treated with 4-(5-benzo(1,3)dioxol-5-yl-4-pyridin-2-yl-1H-imidazol-2-yl)benzamide] results in increased expression of SLC18B1 mRNA (PMID 27188386)
- [NOG protein co-treated with Vorinostat co-treated with dorsomorphin co-treated with 4-(5-benzo(1,3)dioxol-5-yl-4-pyridin-2-yl-1H-imidazol-2-yl)benzamide] results in increased expression of SLC1A3 mRNA (PMID 27188386)
- [NOG protein co-treated with Vorinostat co-treated with dorsomorphin co-treated with 4-(5-benzo(1,3)dioxol-5-yl-4-pyridin-2-yl-1H-imidazol-2-yl)benzamide] results in increased expression of SLC25A12 mRNA (PMID 27188386)
- [NOG protein co-treated with Vorinostat co-treated with dorsomorphin co-treated with 4-(5-benzo(1,3)dioxol-5-yl-4-pyridin-2-yl-1H-imidazol-2-yl)benzamide] results in increased expression of SLC25A16 mRNA (PMID 27188386)
- [NOG protein co-treated with Vorinostat co-treated with dorsomorphin co-treated with 4-(5-benzo(1,3)dioxol-5-yl-4-pyridin-2-yl-1H-imidazol-2-yl)benzamide] results in increased expression of SLC2A3 mRNA (PMID 27188386)
- [NOG protein co-treated with Vorinostat co-treated with dorsomorphin co-treated with 4-(5-benzo(1,3)dioxol-5-yl-4-pyridin-2-yl-1H-imidazol-2-yl)benzamide] results in increased expression of SLC30A10 mRNA (PMID 27188386)
- [NOG protein co-treated with Vorinostat co-treated with dorsomorphin co-treated with 4-(5-benzo(1,3)dioxol-5-yl-4-pyridin-2-yl-1H-imidazol-2-yl)benzamide] results in increased expression of SLC39A8 mRNA (PMID 27188386)
- [NOG protein co-treated with Vorinostat co-treated with dorsomorphin co-treated with 4-(5-benzo(1,3)dioxol-5-yl-4-pyridin-2-yl-1H-imidazol-2-yl)benzamide] results in increased expression of SLC5A12 mRNA (PMID 27188386)
- [NOG protein co-treated with Vorinostat co-treated with dorsomorphin co-treated with 4-(5-benzo(1,3)dioxol-5-yl-4-pyridin-2-yl-1H-imidazol-2-yl)benzamide] results in increased expression of SLC6A15 mRNA (PMID 27188386)
- [NOG protein co-treated with Vorinostat co-treated with dorsomorphin co-treated with 4-(5-benzo(1,3)dioxol-5-yl-4-pyridin-2-yl-1H-imidazol-2-yl)benzamide] results in increased expression of SLC7A11 mRNA (PMID 27188386)
- [NOG protein co-treated with Vorinostat co-treated with dorsomorphin co-treated with 4-(5-benzo(1,3)dioxol-5-yl-4-pyridin-2-yl-1H-imidazol-2-yl)benzamide] results in increased expression of SLC7A6 mRNA (PMID 27188386)
- [NOG protein co-treated with Vorinostat co-treated with dorsomorphin co-treated with 4-(5-benzo(1,3)dioxol-5-yl-4-pyridin-2-yl-1H-imidazol-2-yl)benzamide] results in increased expression of SLCO4C1 mRNA (PMID 27188386)
- [NOG protein co-treated with Vorinostat co-treated with dorsomorphin co-treated with 4-(5-benzo(1,3)dioxol-5-yl-4-pyridin-2-yl-1H-imidazol-2-yl)benzamide] results in increased expression of SLCO6A1 mRNA (PMID 27188386)
- [NOG protein co-treated with Vorinostat co-treated with dorsomorphin co-treated with 4-(5-benzo(1,3)dioxol-5-yl-4-pyridin-2-yl-1H-imidazol-2-yl)benzamide] results in increased expression of SLFN12 mRNA (PMID 27188386)
- [NOG protein co-treated with Vorinostat co-treated with dorsomorphin co-treated with 4-(5-benzo(1,3)dioxol-5-yl-4-pyridin-2-yl-1H-imidazol-2-yl)benzamide] results in increased expression of SLIT1 mRNA (PMID 27188386)
- [NOG protein co-treated with Vorinostat co-treated with dorsomorphin co-treated with 4-(5-benzo(1,3)dioxol-5-yl-4-pyridin-2-yl-1H-imidazol-2-yl)benzamide] results in increased expression of SLIT2 mRNA (PMID 27188386)
- [NOG protein co-treated with Vorinostat co-treated with dorsomorphin co-treated with 4-(5-benzo(1,3)dioxol-5-yl-4-pyridin-2-yl-1H-imidazol-2-yl)benzamide] results in increased expression of SLIT3 mRNA (PMID 27188386)
- [NOG protein co-treated with Vorinostat co-treated with dorsomorphin co-treated with 4-(5-benzo(1,3)dioxol-5-yl-4-pyridin-2-yl-1H-imidazol-2-yl)benzamide] results in increased expression of SLITRK6 mRNA (PMID 27188386)
- [NOG protein co-treated with Vorinostat co-treated with dorsomorphin co-treated with 4-(5-benzo(1,3)dioxol-5-yl-4-pyridin-2-yl-1H-imidazol-2-yl)benzamide] results in increased expression of SNAI2 mRNA (PMID 27188386)
- [NOG protein co-treated with Vorinostat co-treated with dorsomorphin co-treated with 4-(5-benzo(1,3)dioxol-5-yl-4-pyridin-2-yl-1H-imidazol-2-yl)benzamide] results in increased expression of SNAP25 mRNA (PMID 27188386)
- [NOG protein co-treated with Vorinostat co-treated with dorsomorphin co-treated with 4-(5-benzo(1,3)dioxol-5-yl-4-pyridin-2-yl-1H-imidazol-2-yl)benzamide] results in increased expression of SNX24 mRNA (PMID 27188386)
- [NOG protein co-treated with Vorinostat co-treated with dorsomorphin co-treated with 4-(5-benzo(1,3)dioxol-5-yl-4-pyridin-2-yl-1H-imidazol-2-yl)benzamide] results in increased expression of SOX10 mRNA (PMID 27188386)
- [NOG protein co-treated with Vorinostat co-treated with dorsomorphin co-treated with 4-(5-benzo(1,3)dioxol-5-yl-4-pyridin-2-yl-1H-imidazol-2-yl)benzamide] results in increased expression of SOX9 mRNA (PMID 27188386)
- [NOG protein co-treated with Vorinostat co-treated with dorsomorphin co-treated with 4-(5-benzo(1,3)dioxol-5-yl-4-pyridin-2-yl-1H-imidazol-2-yl)benzamide] results in increased expression of SP140L mRNA (PMID 27188386)
- [NOG protein co-treated with Vorinostat co-treated with dorsomorphin co-treated with 4-(5-benzo(1,3)dioxol-5-yl-4-pyridin-2-yl-1H-imidazol-2-yl)benzamide] results in increased expression of SP5 mRNA (PMID 27188386)
- [NOG protein co-treated with Vorinostat co-treated with dorsomorphin co-treated with 4-(5-benzo(1,3)dioxol-5-yl-4-pyridin-2-yl-1H-imidazol-2-yl)benzamide] results in increased expression of SPAG1 mRNA (PMID 27188386)
- [NOG protein co-treated with Vorinostat co-treated with dorsomorphin co-treated with 4-(5-benzo(1,3)dioxol-5-yl-4-pyridin-2-yl-1H-imidazol-2-yl)benzamide] results in increased expression of SPHK1 mRNA (PMID 27188386)
- [NOG protein co-treated with Vorinostat co-treated with dorsomorphin co-treated with 4-(5-benzo(1,3)dioxol-5-yl-4-pyridin-2-yl-1H-imidazol-2-yl)benzamide] results in increased expression of SPX mRNA (PMID 27188386)
- [NOG protein co-treated with Vorinostat co-treated with dorsomorphin co-treated with 4-(5-benzo(1,3)dioxol-5-yl-4-pyridin-2-yl-1H-imidazol-2-yl)benzamide] results in increased expression of SRPX mRNA (PMID 27188386)
- [NOG protein co-treated with Vorinostat co-treated with dorsomorphin co-treated with 4-(5-benzo(1,3)dioxol-5-yl-4-pyridin-2-yl-1H-imidazol-2-yl)benzamide] results in increased expression of SSUH2 mRNA (PMID 27188386)
- [NOG protein co-treated with Vorinostat co-treated with dorsomorphin co-treated with 4-(5-benzo(1,3)dioxol-5-yl-4-pyridin-2-yl-1H-imidazol-2-yl)benzamide] results in increased expression of ST14 mRNA (PMID 27188386)
- [NOG protein co-treated with Vorinostat co-treated with dorsomorphin co-treated with 4-(5-benzo(1,3)dioxol-5-yl-4-pyridin-2-yl-1H-imidazol-2-yl)benzamide] results in increased expression of STAT6 mRNA (PMID 27188386)
- [NOG protein co-treated with Vorinostat co-treated with dorsomorphin co-treated with 4-(5-benzo(1,3)dioxol-5-yl-4-pyridin-2-yl-1H-imidazol-2-yl)benzamide] results in increased expression of STEAP1 mRNA (PMID 27188386)
- [NOG protein co-treated with Vorinostat co-treated with dorsomorphin co-treated with 4-(5-benzo(1,3)dioxol-5-yl-4-pyridin-2-yl-1H-imidazol-2-yl)benzamide] results in increased expression of STMN2 mRNA (PMID 27188386)
- [NOG protein co-treated with Vorinostat co-treated with dorsomorphin co-treated with 4-(5-benzo(1,3)dioxol-5-yl-4-pyridin-2-yl-1H-imidazol-2-yl)benzamide] results in increased expression of STRA6 mRNA (PMID 27188386)
- [NOG protein co-treated with Vorinostat co-treated with dorsomorphin co-treated with 4-(5-benzo(1,3)dioxol-5-yl-4-pyridin-2-yl-1H-imidazol-2-yl)benzamide] results in increased expression of SULT1C2 mRNA (PMID 27188386)
- [NOG protein co-treated with Vorinostat co-treated with dorsomorphin co-treated with 4-(5-benzo(1,3)dioxol-5-yl-4-pyridin-2-yl-1H-imidazol-2-yl)benzamide] results in increased expression of SV2C mRNA (PMID 27188386)
- [NOG protein co-treated with Vorinostat co-treated with dorsomorphin co-treated with 4-(5-benzo(1,3)dioxol-5-yl-4-pyridin-2-yl-1H-imidazol-2-yl)benzamide] results in increased expression of SYT4 mRNA (PMID 27188386)
- [NOG protein co-treated with Vorinostat co-treated with dorsomorphin co-treated with 4-(5-benzo(1,3)dioxol-5-yl-4-pyridin-2-yl-1H-imidazol-2-yl)benzamide] results in increased expression of SYTL4 mRNA (PMID 27188386)
- [NOG protein co-treated with Vorinostat co-treated with dorsomorphin co-treated with 4-(5-benzo(1,3)dioxol-5-yl-4-pyridin-2-yl-1H-imidazol-2-yl)benzamide] results in increased expression of SYTL5 mRNA (PMID 27188386)
- [NOG protein co-treated with Vorinostat co-treated with dorsomorphin co-treated with 4-(5-benzo(1,3)dioxol-5-yl-4-pyridin-2-yl-1H-imidazol-2-yl)benzamide] results in increased expression of TAC1 mRNA (PMID 27188386)
- [NOG protein co-treated with Vorinostat co-treated with dorsomorphin co-treated with 4-(5-benzo(1,3)dioxol-5-yl-4-pyridin-2-yl-1H-imidazol-2-yl)benzamide] results in increased expression of TACSTD2 mRNA (PMID 27188386)
